Pathway figure: Quo vadis Cardiac Glycoside Research?
Paper: Quo vadis Cardiac Glycoside Research?. Jiří Bejček, et al. Toxins (Basel). 2021 May;13(5):344. PMC8151307, F10
Possible Homo sapiens genes, matched automatically to the figure's text: EGFR, SRC, GRB2

Caption: A signaling complex of Na+/K+-ATPase is composed of multiple structural proteins (ankyrin—involved in organizing the Na+/K+-ATPase: IP3R complex and caveolin), receptors (IP3R—inositol 1,4,5-trisphosphate receptor, EGFR—epidermal growth factor receptor), and protein and lipid kinases (Src-kinase, PI3K). CGs binding to Na+/K+-ATPase induce conformational changes in the enzyme which affect its interactions with other intracellular proteins. CGs binding activates the Src/EGFR/Ras/Raf/MEK/ERK kinase (ERK—extracellular-signal-regulated protein kinase) cascade and the PI3K/Akt (PI3K—phosphatidylinositol 3-kinase, Akt—protein kinase B) pathway. These events promote PLC-catalyzed (PLC; phospholipase C) production of IP3 (inositol 1,4,5-trisphosphate) and DAG (diacylglycerol), which activate IP3R in the endoplasmic reticulum membrane and PKC (protein kinase C). IP3R is the Ca2+ channel that releases Ca2+ (yellow octagon) from the endoplasmic reticulum to the cytoplasm in response to an IP3 increase. NCX—Na+/Ca2+ exchanger; PIP2—phosphatidylinositol 4,5-bisphosphate; PIP3—phosphatidylinositol 3,4,5-trisphosphate; ROS—reactive oxygen species.
